TRAM1
Organism: Homo sapiens
Protein name: Translocating chain-associated membrane protein 1

Ligands in cell-cell communication lists:
PRL (Prolactin): listed by NicheNet v1; predicted